Glycocholate
KEGG compound C01921
Also called: Glycocholic acid; 3alpha,7alpha,12alpha-Trihydroxy-5beta-cholan-24-oylglycine

## Properties
  Formula: C26H43NO6
  Exact mass: 465.3090
  Mol weight: 465.62

## Reactions
  Choloyl-CoA + Glycine <=> CoA + Glycocholate (R03718, EC 2.3.1.65)
  Glycocholate + H2O <=> Cholic acid + Glycine (R05835, EC 3.5.1.24)

## Pathways
  Primary bile acid biosynthesis (map00120)
  Secondary bile acid biosynthesis (map00121)
  Metabolic pathways (map01100)
  Bile secretion (map04976)
  Cholesterol metabolism (map04979)

## Modules
  Conjugated bile acid biosynthesis, cholate => taurocholate/glycocholate (M00106)

## Classification
  Compounds with biological roles > Steroids > 24-Carbon atoms > Cholane derivatives
  Lipids > ST  Sterol lipids > ST04 Bile acids and derivatives > ST0402 C26 bile acids, alcohols, and derivatives
  Lipids > ST  Sterol lipids > ST05 Steroid conjugates > ST0503 Glycine conjugates

## Cross-references
  CAS: 475-31-0
  PubChem: 5027
  ChEBI: 17687 29746
  LIPIDMAPS: LMST05030001
  KNApSAcK: C00030410
  PDB-CCD: GCH[PDBj]
  J-GLOBAL: J12.411G
